Zidovudine
Rattus norvegicus, Comparative Toxicogenomics Database, MeSH D015215

Zidovudine results in decreased expression of mRNA:
- Abcb11, Abcc3, Abcg2, Abcg8 (PMID 27765674)
- Apoa5, Cyb5a, Nat2, Por (PMID 28619387)
- mt-Co3 (PMID 9799652)
- mt-Cytb (PMID 1715447)

Zidovudine results in increased expression of mRNA:
- Bcl2, Hmox1, Nqo1 (PMID 29594326)
- Agpat3 (PMID 28619387)
- Faslg (PMID 27238871)
- Myh7 (PMID 9799652)
- Tfam (PMID 10535663)

Zidovudine results in increased expression of protein:
- Nfe2l2, Sqstm1 (PMID 29594326)
- Abcg2 (PMID 28705594)
- Myh7 (PMID 9799652)
- Tnf (PMID 28619387)

Zidovudine results in decreased expression of protein:
- mt-Co1, Lamp2, Tfeb (PMID 29594326)

Zidovudine results in increased phosphorylation of protein:
- Akt1, Mtor (PMID 29594326)

Zidovudine results in increased activity of protein:
- Asl, Gpt (PMID 28619387)

Zidovudine affects the localization of protein:
- Dnm1l (PMID 28683400)
- Esr1 (PMID 15531092)

Zidovudine results in decreased activity of protein:
- Cat (PMID 25586000)

Zidovudine affects the expression of mRNA:
- mt-Co3 (PMID 8828681)

Zidovudine affects the activity of protein:
- Gpt (PMID 25586000)

Zidovudine results in decreased phosphorylation of protein:
- Ulk1 (PMID 29594326)

Interactions in context:
- Silybin inhibits the reaction [[Zidovudine co-treated with Isoniazid] results in increased expression of AGPAT3 mRNA] (PMID 28619387)
- [Zidovudine co-treated with Isoniazid] results in increased expression of AGPAT3 mRNA (PMID 28619387)
- Silybin inhibits the reaction [[Zidovudine co-treated with Isoniazid] results in decreased expression of APOA5 mRNA] (PMID 28619387)
- [Zidovudine co-treated with Isoniazid] results in decreased expression of APOA5 mRNA (PMID 28619387)
- [Isoniazid co-treated with Zidovudine] results in increased activity of ASL protein (PMID 28619387)
- Silybin inhibits the reaction [[Isoniazid co-treated with Zidovudine] results in increased activity of ASL protein] (PMID 28619387)
- Silybin inhibits the reaction [Zidovudine results in decreased activity of CAT protein] (PMID 25586000)
- Silybin inhibits the reaction [[Zidovudine co-treated with Isoniazid] results in decreased expression of CYB5A mRNA] (PMID 28619387)
- [Zidovudine co-treated with Isoniazid] results in decreased expression of CYB5A mRNA (PMID 28619387)
- [SOD2 co-treated with CYP3A4] affects the susceptibility to Zidovudine (PMID 19501153)
- Acrolein promotes the reaction [Zidovudine results in increased expression of FASLG mRNA] (PMID 27238871)
- Hydralazine inhibits the reaction [Acrolein promotes the reaction [Zidovudine results in increased expression of FASLG mRNA]] (PMID 27238871)
- Hydralazine inhibits the reaction [Zidovudine promotes the reaction [Acrolein results in increased expression of FASLG mRNA]] (PMID 27238871)
- Hydralazine inhibits the reaction [Zidovudine results in increased expression of FASLG mRNA] (PMID 27238871)
- Zidovudine promotes the reaction [Acrolein results in increased expression of FASLG mRNA] (PMID 27238871)
- Isoniazid promotes the reaction [Zidovudine results in increased activity of GPT protein] (PMID 28619387)
- Silybin affects the reaction [Zidovudine affects the activity of GPT protein] (PMID 25586000)
- Silybin inhibits the reaction [Isoniazid promotes the reaction [Zidovudine results in increased activity of GPT protein]] (PMID 28619387)
- Zidovudine inhibits the reaction [Lipopolysaccharides results in increased expression of MMP2 mRNA] (PMID 14662518)
- Zidovudine inhibits the reaction [Lipopolysaccharides results in increased expression of MMP2 protein] (PMID 14662518)
- Zidovudine inhibits the reaction [Lipopolysaccharides results in increased secretion of MMP2 protein] (PMID 14662518)
- Zidovudine inhibits the reaction [Lipopolysaccharides results in increased expression of MMP9 mRNA] (PMID 14662518)
- Zidovudine inhibits the reaction [Lipopolysaccharides results in increased expression of MMP9 protein] (PMID 14662518)
- Zidovudine inhibits the reaction [Lipopolysaccharides results in increased secretion of MMP9 protein] (PMID 14662518)
- Silybin inhibits the reaction [[Zidovudine co-treated with Isoniazid] results in decreased expression of NAT2 mRNA] (PMID 28619387)
- [Zidovudine co-treated with Isoniazid] results in decreased expression of NAT2 mRNA (PMID 28619387)
- Silybin inhibits the reaction [[Zidovudine co-treated with Isoniazid] results in decreased expression of POR mRNA] (PMID 28619387)
- [Zidovudine co-treated with Isoniazid] results in decreased expression of POR mRNA (PMID 28619387)
- SLC28A1 protein results in increased uptake of Zidovudine (PMID 8027026, 8700147)
- Zidovudine inhibits the reaction [SLC28A1 protein results in increased uptake of Uridine] (PMID 8713072)
- Zidovudine promotes the reaction [SLC28A1 protein results in increased export of Uridine] (PMID 8700147)
- [Isoniazid co-treated with Zidovudine] results in increased expression of TNF protein (PMID 28619387)
- Silybin inhibits the reaction [[Isoniazid co-treated with Zidovudine] results in increased expression of TNF protein] (PMID 28619387)
- UGT2B1 protein results in increased glucuronidation of Zidovudine (PMID 8302279)

Effects on cell and tissue processes:
- Isoniazid promotes the reaction [Zidovudine results in increased alkaline phosphatase activity], in Serum (PMID 28619387)
- Silybin inhibits the reaction [Isoniazid promotes the reaction [Zidovudine results in increased alkaline phosphatase activity]], in Serum (PMID 28619387)
- Silybin inhibits the reaction [Zidovudine results in increased alkaline phosphatase activity], in Serum (PMID 25586000)
- Zidovudine results in increased alkaline phosphatase activity, in Serum (PMID 25586000, 28619387)
- Silybin inhibits the reaction [Zidovudine results in increased argininosuccinate lyase activity], in Serum (PMID 25586000)
- Zidovudine results in increased argininosuccinate lyase activity, in Serum (PMID 25586000)
- Zidovudine promotes the reaction [Acrolein results in increased cell death], in Hepatocytes, Cells, Cultured (PMID 27238871)
- Zidovudine results in increased cell death, in Hepatocytes, Cells, Cultured (PMID 27238871)
- Hydralazine inhibits the reaction [Zidovudine promotes the reaction [Acrolein results in increased cellular response to DNA damage stimulus]], in Hepatocytes, Cells, Cultured (PMID 27238871)
- Hydralazine inhibits the reaction [Zidovudine results in increased cellular response to DNA damage stimulus], in Hepatocytes, Cells, Cultured (PMID 27238871)
- Zidovudine promotes the reaction [Acrolein results in increased cellular response to DNA damage stimulus], in Hepatocytes, Cells, Cultured (PMID 27238871)
- Zidovudine results in increased cellular response to DNA damage stimulus, in Hepatocytes, Cells, Cultured (PMID 27238871)
- Isoniazid promotes the reaction [Zidovudine results in decreased cholesterol biosynthetic process], in Adipose Tissue (PMID 28619387)
- Silybin affects the reaction [Isoniazid promotes the reaction [Zidovudine results in decreased cholesterol biosynthetic process]], in Adipose Tissue (PMID 28619387)
- Silybin affects the reaction [Zidovudine promotes the reaction [Isoniazid results in increased cholesterol biosynthetic process]], in Liver (PMID 28619387)
- Silybin inhibits the reaction [[Zidovudine co-treated with Isoniazid] results in increased cholesterol biosynthetic process], in Plasma (PMID 28619387)
- [Zidovudine co-treated with Isoniazid] results in increased cholesterol biosynthetic process, in Plasma (PMID 28619387)
- Zidovudine promotes the reaction [Isoniazid results in increased cholesterol biosynthetic process], in Liver (PMID 28619387)
- Zidovudine results in decreased cholesterol biosynthetic process, in Adipose Tissue (PMID 28619387)
- Silybin inhibits the reaction [[Zidovudine results in increased detection of oxidative stress] which results in increased abundance of Malondialdehyde], in Liver (PMID 25586000)
- Zidovudine results in increased detection of oxidative stress, in Liver (PMID 25586000)
- [Zidovudine results in increased detection of oxidative stress] which results in increased abundance of Malondialdehyde, in Liver (PMID 25586000)
- Zidovudine results in increased DNA catabolic process, in Blood Cells (PMID 35843342)
- Zidovudine results in increased DNA catabolic process, in Fetus, Liver (PMID 35843342)
- Silybin inhibits the reaction [[Zidovudine co-treated with Isoniazid] results in increased L-aspartate:2-oxoglutarate aminotransferase activity], in Serum (PMID 28619387)
- [Zidovudine co-treated with Isoniazid] results in increased L-aspartate:2-oxoglutarate aminotransferase activity, in Serum (PMID 28619387)
- Silybin inhibits the reaction [Zidovudine results in increased leukocyte migration involved in inflammatory response], in Liver (PMID 25586000)
- Zidovudine results in increased leukocyte migration involved in inflammatory response, in Liver (PMID 25586000)
- Isoniazid promotes the reaction [Zidovudine results in decreased lipid biosynthetic process], in Adipose Tissue (PMID 28619387)
- Isoniazid promotes the reaction [Zidovudine results in increased lipid biosynthetic process], in Plasma (PMID 28619387)
- Silybin inhibits the reaction [Isoniazid promotes the reaction [Zidovudine results in decreased lipid biosynthetic process]], in Adipose Tissue (PMID 28619387)
- Silybin inhibits the reaction [Isoniazid promotes the reaction [Zidovudine results in increased lipid biosynthetic process]], in Plasma (PMID 28619387)
- Silybin inhibits the reaction [[Zidovudine affects lipid biosynthetic process] which results in increased abundance of Fatty Acids, Nonesterified], in Serum (PMID 25586000)
- Silybin inhibits the reaction [[Zidovudine affects lipid biosynthetic process] which results in increased abundance of Lipids], in Serum (PMID 25586000)
- Silybin inhibits the reaction [[Zidovudine affects lipid biosynthetic process] which results in increased abundance of Triglycerides], in Serum (PMID 25586000)
- Silybin inhibits the reaction [[Zidovudine co-treated with Isoniazid] results in increased lipid biosynthetic process], in Liver (PMID 28619387)
- Silybin inhibits the reaction [Zidovudine promotes the reaction [Isoniazid results in increased lipid biosynthetic process]], in Plasma (PMID 28619387)
- Zidovudine affects lipid biosynthetic process, in Serum (PMID 25586000)
- [Zidovudine affects lipid biosynthetic process] which results in increased abundance of Fatty Acids, Nonesterified, in Serum (PMID 25586000)
- [Zidovudine affects lipid biosynthetic process] which results in increased abundance of Lipids, in Serum (PMID 25586000)
- [Zidovudine affects lipid biosynthetic process] which results in increased abundance of Triglycerides, in Serum (PMID 25586000)
- [Zidovudine co-treated with Isoniazid] results in increased lipid biosynthetic process, in Liver (PMID 28619387)
- Zidovudine promotes the reaction [Isoniazid results in increased lipid biosynthetic process], in Plasma (PMID 28619387)
- Zidovudine results in decreased lipid biosynthetic process, in Adipose Tissue (PMID 28619387)
- Zidovudine results in increased lipid biosynthetic process, in Plasma (PMID 28619387)
- TEMPOL-H inhibits the reaction [[Zidovudine co-treated with Didanosine] results in decreased mitochondrial ATP synthesis coupled electron transport], in Myocytes, Cardiac, Mitochondria (PMID 24591154)
- tempol inhibits the reaction [[Zidovudine co-treated with Didanosine] results in decreased mitochondrial ATP synthesis coupled electron transport], in Myocytes, Cardiac, Mitochondria (PMID 24591154)
- [Zidovudine co-treated with Didanosine] results in decreased mitochondrial ATP synthesis coupled electron transport, in Myocytes, Cardiac, Mitochondria (PMID 24591154)
- Zidovudine results in decreased mitochondrial DNA replication, in Liver, Mitochondria (PMID 29594326)
- Zidovudine results in decreased mitochondrial DNA replication, in Kidney, Mitochondria (PMID 29594326)
- Zidovudine results in decreased mitochondrial DNA replication, in Brain, Mitochondria (PMID 29594326)
- Zidovudine results in decreased mitochondrial DNA replication, in Heart, Mitochondria (PMID 29594326)
- Zidovudine results in decreased mitochondrial DNA replication, in Muscle, Skeletal, Mitochondria (PMID 29594326)
- Zidovudine results in increased negative regulation of cytochrome-c oxidase activity, in Spermatozoa, Mitochondria (PMID 14511219)
- Silybin inhibits the reaction [Zidovudine inhibits the reaction [Isoniazid results in decreased phospholipid biosynthetic process]], in Liver (PMID 28619387)
- Silybin inhibits the reaction [Zidovudine promotes the reaction [Isoniazid results in increased phospholipid biosynthetic process]], in Plasma (PMID 28619387)
- Zidovudine inhibits the reaction [Isoniazid results in decreased phospholipid biosynthetic process], in Liver (PMID 28619387)
- Zidovudine promotes the reaction [Isoniazid results in increased phospholipid biosynthetic process], in Plasma (PMID 28619387)
- Zidovudine affects regulation of mitochondrial membrane permeability, in Embryo, Mammalian, Myoblasts, Cell Line (PMID 28683400)
- Zidovudine affects regulation of mitochondrial membrane potential, in Embryo, Mammalian, Myoblasts, Cell Line (PMID 28683400)
- Isoniazid promotes the reaction [Zidovudine results in decreased triglyceride biosynthetic process], in Adipose Tissue (PMID 28619387)
- Silybin affects the reaction [Isoniazid promotes the reaction [Zidovudine results in decreased triglyceride biosynthetic process]], in Adipose Tissue (PMID 28619387)
- Silybin affects the reaction [Zidovudine promotes the reaction [Isoniazid results in increased triglyceride biosynthetic process]], in Liver (PMID 28619387)
- Silybin inhibits the reaction [Zidovudine promotes the reaction [Isoniazid results in increased triglyceride biosynthetic process]], in Plasma (PMID 28619387)
- Zidovudine promotes the reaction [Isoniazid results in increased triglyceride biosynthetic process], in Plasma (PMID 28619387)
- Zidovudine promotes the reaction [Isoniazid results in increased triglyceride biosynthetic process], in Liver (PMID 28619387)
- Zidovudine results in decreased triglyceride biosynthetic process, in Adipose Tissue (PMID 28619387)
- [Warfarin results in decreased xenobiotic catabolic process] which results in decreased glucuronidation of Zidovudine, in Plasma (PMID 25393417)
- [10-hydroxywarfarin results in decreased xenobiotic glucuronidation] which results in decreased glucuronidation of Zidovudine, in Microsomes, Liver (PMID 25393417)
- [4'-hydroxywarfarin results in decreased xenobiotic glucuronidation] which results in decreased glucuronidation of Zidovudine, in Microsomes, Liver (PMID 25393417)
- [Warfarin results in decreased xenobiotic glucuronidation] which results in decreased glucuronidation of Zidovudine, in Microsomes, Liver (PMID 25393417)
